Curated chemical-gene interactions, Comparative Toxicogenomics Database
Organism: Mus musculus

The compound results in increased activity of protein:
- Drd3 (PMID 15203435)

Interactions in context:
- bisphenol A inhibits the reaction [the compound results in increased activity of DRD3 protein] (PMID 15203435)

Compound: 7-hydroxy-2-N,N-dipropylaminotetralin (MeSH C031349)
